MAGI2-AS1 (Homo sapiens): relations recorded in Comparative Toxicogenomics Database

MAGI2-AS1 is affected by propofol [PMID 35238236].